MNXR164939: reaction in the MetaNetX namespace

Reaction: formaldehyde + CO2 + succinate + N(omega)-methyl-L-arginine residue = 2-oxoglutarate + N(omega),N(omega)-dimethyl-L-arginine residue + H(+) + O2
Mass and charge balanced.
Compounds:
- formaldehyde (MNXM1364673; chebi:16842), CH2O, charge 0, SMILES [H]C([H])=O
- CO2 (MNXM13; chebi:16526), CO2, charge 0, SMILES O=C=O
- succinate (MNXM25; chebi:30031), C4H4O4, charge -2, SMILES O=C([O-])CCC(=O)[O-]
- N(omega)-methyl-L-arginine residue (MNXM727827; chebi:65280), C7H15N4O*2, charge 1, SMILES [*]N[C@@H](CCCNC(=[NH2+])NC)C([*])=O
- 2-oxoglutarate (MNXM1368744; chebi:16810), C5H4O5, charge -2, SMILES O=C([O-])CCC(=O)C(=O)[O-]
- N(omega),N(omega)-dimethyl-L-arginine residue (MNXM158236; chebi:61896), C8H16N4O*2, charge 0, SMILES [*]N[C@@H](CCCNC(=N)N(C)C)C([*])=O
- H(+) (MNXM1; mnx:PROTON), H, charge 1, SMILES [H+]
- O2 (MNXM735438; chebi:15379), O2, charge 0, SMILES O=O

The same reaction in each source database:
- MetaCyc RXN-20593: a [protein]-Nomega,Nomega-dimethyl-L-arginine + dioxygen + 2-oxoglutarate => a [protein]-Nomega-methyl-L-arginine + succinate + CO2 + formaldehyde
